# EPM2A mutation
KEGG variant 7957v1, Homo sapiens
Type: Loss of function
Gene: EPM2A  EPM2A glucan phosphatase, laforin

Variations
mutations; OmimVar: 607566

Networks
Autophagy (nt06532)

Diseases
Progressive myoclonic epilepsy (H00810)

References
Nitschke F et al. Lafora disease - from pathogenesis to treatment strategies. Nat Rev Neurol 14:606-617 (2018) doi:10.1038/s41582-018-0057-0
Zatyka M et al. Autophagy in Rare (NonLysosomal) Neurodegenerative Diseases. J Mol Biol 432:2735-2753 (2020) doi:10.1016/j.jmb.2020.02.012
